# SutR regulon

Organism: Brachybacterium faecium DSM 4810
Source: RegPrecise 3
Regulator type: Transcription factor
Regulation mode: repressor
Size: 2 genes in 1 operons
Method: comparative genomics reconstruction; positions are relative to the first gene's start codon

Regulated operons:
Operon sutR-sufP
  Site: ATGATGTTTTCATCAT at -14 (score 6.6)
  sutR (Bfae_02300): Predicted sulfate transport transcriptional regulator SutR, ArsR family
  sufP (Bfae_02290): Predicted sulfate permease

Biological process: Sulfur metabolism
Effector: Sulfate
Regulator family: ArsR
Regulator locus tag: Bfae_02300
Regulog: SutR - Micrococcineae
